Curated chemical-gene interactions, Comparative Toxicogenomics Database
Organism: Equus caballus

Interactions in context:
- the compound results in decreased susceptibility to [salsolinol co-treated with [FTH1 protein binds to FTL protein]] (PMID 19433265)

Compound: Formates (MeSH D005561)
